# Transferred to 1.14.19.39
EC 1.14.99.33
Class: Oxidoreductases > Acting on paired donors, with incorporation or reduction of molecular oxygen > Miscellaneous

[Comment]
  Transferred entry: Delta12-fatty acid dehydrogenase. Now EC 1.14.19.39, acyl-lipid Delta12-acetylenase

[History]
  EC 1.14.99.33 created 2000, deleted 2015
